Lin-7 homolog C (gene LIN7C, UniProt Q0P5F3, BMDBP02104)

Organism: Bos taurus
Type: enzyme
General function: Involved in exocytosis
Specific function: Plays a role in establishing and maintaining the asymmetric distribution of channels and receptors at the plasma membrane of polarized cells. Forms membrane-associated multiprotein complexes that may regulate delivery and recycling of proteins to the correct membrane domains. The tripartite complex composed of LIN7 (LIN7A, LIN7B or LIN7C), CASK and APBA1 may have the potential to couple synaptic vesicle exocytosis to cell adhesion in brain. Ensures the proper localization of GRIN2B (subunit 2B of the NMDA receptor) to neuronal postsynaptic density and may function in localizing synaptic vesicles at synapses where it is recruited by beta-catenin and cadherin. Required to localize Kir2 channels, GABA transporter (SLC6A12) and EGFR/ERBB1, ERBB2, ERBB3 and ERBB4 to the basolateral membrane of epithelial cells (By similarity).

Associated metabolites:
Gamma-Aminobutyric acid; N-Methyl-D-aspartic acid